Conserved stress regulators in Candida albicans
Stress adaptation in a pathogenic fungus. Alistair J. P. Brown, et al. J Exp Biol. 2014 Jan 1;217(1):144-155. PMC3867497, F1

Conserved stress regulators in Candida albicans. Evolutionarily conserved mitogen-activated protein kinase (MAPK) signalling molecules (red) and transcription factors (blue) contribute to the regulation of stress functions in C. albicans (see ‘Overview of stress adaptation mechanisms in C. albicans’). Hsf1 and Hsp90 operate in an autoregulatory circuit, whereby synthesis of the biological transistor Hsp90 (green) is activated by Hsf1 in response to heat shock, and Hsp90 then downregulates Hsf1 (see ‘Overview of stress adaptation mechanisms in C. albicans’). These pathways are represented as linear pathways (for simplicity), but most probably operate in an integrated network. Heat shock pathway: Hsp90, heat shock protein 90; Hsf1, heat shock transcription factor. Nitrosative stress pathway: Cta4, zinc cluster transcription factor; Yhb1, nitric oxide dioxygenase. Oxidative stress pathway: Cap1, AP-1 bZIP transcription factor; Skn7; putative response regulator; SODs, superoxide dismutases. Hog1 signalling pathway: Ssk2, MAPK kinase kinase (MAPKKK); Pbs2, MAPK kinase (MAPKK); Hog1, MAPK/stress-activated protein kinase (SAPK). Cell integrity pathway: Bck1, MAPKKK; Mkk1, MAPKK; Mkc1, MAPK. Mating/invasive growth pathway: Ste11, MAPKKK; Hst7, MAPKK; Cek1, MAPK.

Candidate Homo sapiens genes, from OCR of the figure and alias matching: MAP2K1, HSP90AA1, HSP90B1, TRAP1, HSP90AB1, HSF1, NR5A1, CAP1, PRSS8, TRAF3
